Reaction: 2-hexadecenal (MNXM1371121) + H(+) (MNXM1) + NADPH (MNXM738702) = hexadecanal (MNXM528) + NADP(+) (MNXM5)
Mass and charge balanced.

The same reaction in each source database:
- BiGG: Nicotinamide adenine dinucleotide phosphate + Hexadecanal C16H32O = H+ + Nicotinamide adenine dinucleotide phosphate - reduced + Hexadecenal

Names: Hexadecanal:NADP+ delta2-oxidoreductase; 2-hexadecenal reductase
EC numbers: 1.3.1.27 (2-hexadecenal reductase)
Source identifiers: BiGG r1457
MetaNetX MNXR197797
